Introducing the novel Cytoscape app TimeNexus to analyze time-series data using temporal MultiLayer Networks (tMLNs)
Introducing the novel Cytoscape app TimeNexus to analyze time-series data using temporal MultiLayer Networks (tMLNs). Michaël Pierrelée, et al. Sci Rep. 2021;11:13691. PMC8249521, F3

TimeNexus extracts active subnetworks from the yeast cell cycle interactome enriched in relevant biological terms related to cell cycle from early and late cell cycle stages. (a) Aggregated network of the S. cerevisiae cell cycle pathway, containing core components of the yeast cell cycle as defined by KEGG. Yellow nodes are differentially expressed query nodes in the first three time points (0 min, 5 min, 10 min) of the first full cycle in the time-series expression dataset, blue ones are differentially expressed query nodes in the late time points 60 min – 70 min; those with a gradient from yellow to blue are differentially regulated and therefore query nodes in both, early and late time points. Blue lines (intra-layer edges) represent protein–protein interactions, red ones protein-DNA interactions. Dotted lines represent inter-layer edges. The interaction data were extracted from HitPredict and the YEASTRACT + databases, respectively. (b) An active subnetwork was extracted from the first three time points of the yeast cell cycle (0–10 min), containing genes differentially expressed in early phases of the cell cycle. Layer 1 (0 min): 28 nodes and 58 intra-layer edges; layer 2 (5 min): 41 nodes and 134 intra-layer edges; layer 3 (10 min: 35 nodes ad 95 intra-layer edges. (c) Enrichment analysis with genes in the early active subnetwork identified processes related to replication and active transcription. (d) An active subnetwork of late time points in the cell cycle (60–70 min) was extracted. Layer 1 (60 min): 22 nodes and 72 intra-layer edges; Layer 2 (65 min): 27 nodes and 101 intra-layer edges; Layer 3 (70 min): 21 nodes and 70 intra-layer edges. (e) Enrichment analysis of the genes contained in the late active subnetwork from time points 60–70 min shown in (d) resulted in enriched pathways related to late processes in the cell cycle, such as contractile ring organization, cell septum assembly or septin ring assembly and organization. Shown in (b) and (d) are the extracted active subnetworks of core cell cycle components of the early and late phases as displayed by the TimeNexus Viewer. Active subnetworks were extracted using PathLinker (pairwise method, K = 150). Enrichment results from the modEnrichR server for yeast were sorted according to the EnrichR combined score. Colorings of enrichment plots were chosen according to the colors of the first 3 (orange) and last 3 (blue) layers.

Possible Homo sapiens genes, matched automatically to the figure's text: POLE, COCH, SMC4, APCS, POLA2, CDC20, RAD17, SCT
Possible Mus musculus genes, matched automatically to the figure's text: Pole, Coch, Coc, Cdcs3, Mcm2, Hsl1, Smc4, Apcs, Pola2, Pol9, smc, Cdc20, Rad17, Sct
